Pathway figure: Restricting Promiscuity of Plant Flavonoid 3′-Hydroxylase and 4′-O-Methyltransferase Improves the Biosynthesis of (2S)-Hesperetin in E. coli
Paper: Restricting Promiscuity of Plant Flavonoid 3′-Hydroxylase and 4′-O-Methyltransferase Improves the Biosynthesis of (2S)-Hesperetin in E. coli. Juan Liu, et al. J Agric Food Chem. 2023 Jun 28;71(25):9826-9835. PMC10311525, F1

Caption: Biosynthetic pathway for (2S)-hesperetin production in E. coli. TAL, tyrosine ammonia lyase; 4CL, 4-coumarate CoA ligase; CHS, chalcone synthase; CHI, chalcone isomerase; F3′H, flavonoid 3′-hydroxylase; CPR, cytochrome P450 reductase; F4′OMT, flavonoid 4′-O-methyltransferase.
